MNXR113927: acetyl-CoA:itaconate CoA-transferase

Reaction: itaconyl-CoA (MNXM1104182) + acetate (MNXM26) = acetyl-CoA (MNXM1104266) + itaconate (MNXM1747)
Mass and charge balanced.
Compounds:
- itaconyl-CoA (MNXM1104182; chebi:57381), C26H35N7O19P3S, charge -5, SMILES C=C(CC(=O)SCCNC(=O)CCNC(=O)[C@H](O)C(C)(C)COP(=O)([O-])OP(=O)([O-])OC[C@H]1O[C@@H](N2C=NC3=C2N=CN=C3N)[C@H](O)[C@@H]1OP(=O)([O-])[O-])C(=O)[O-]
- acetate (MNXM26; chebi:30089), C2H3O2, charge -1, SMILES CC(=O)[O-]
- acetyl-CoA (MNXM1104266; chebi:57288), C23H34N7O17P3S, charge -4, SMILES CC(=O)SCCNC(=O)CCNC(=O)[C@H](O)C(C)(C)COP(=O)([O-])OP(=O)([O-])OC[C@H]1O[C@@H](N2C=NC3=C2N=CN=C3N)[C@H](O)[C@@H]1OP(=O)([O-])[O-]
- itaconate (MNXM1747; chebi:17240), C5H4O4, charge -2, SMILES C=C(CC(=O)[O-])C(=O)[O-]
EC numbers: 2.8.3.-

The same reaction in each source database:
- KEGG R10600 (acetyl-CoA:itaconate CoA-transferase): Acetyl-CoA + Itaconate <=> Acetate + Itaconyl-CoA
- ModelSEED rxn40352 (acetyl-CoA:itaconate CoA-transferase): Acetyl-CoA + Itaconate = Acetate + Itaconyl-CoA
